3beta-hydroxycholest-5-en-7-one (cpd24216) in ModelSEED biochemistry

formula C27H44O2, charge 0, mass 400.0; SMILES CC(C)CCC[C@@H](C)[C@H]1CC[C@H]2[C@@H]3C(=O)C=C4C[C@@H](O)CC[C@]4(C)[C@H]3CC[C@]12C; InChIKey YIKKMWSQVKJCOP-ABXCMAEBSA-N

Synonyms: (3-beta)-3-Hydroxycholest-5-en-7-one; (3S,8S,9S,10R,13R,14S,17R)-3-hydroxy-10,13-dimethyl-17-[(2R)-6-methylheptan-2-yl]-1,2,3,4,8,9,11,12,14,15,16,17-dodecahydrocyclopenta[a]phenanthren-7-one; 3-beta-Hydroxycholest-5-en-7-one; 5-cholesten-3beta-ol-7-one; 7-ketocholesterol; 7-oxocholesterol; cholesterol, 7-oxo-

MetaCyc CPD-14195; ChEBI 64294

Formed in:
- NADPH + O2 + H+ + Provitamin D3 => H2O + NADP + 3beta-hydroxycholest-5-en-7-one (rxn23478, EC 1.14.13.-)
- O2 + Provitamin D3 + Reduced flavin <=> H2O + H+ + Flavin + 3beta-hydroxycholest-5-en-7-one (rxn45127, EC 1.14.14.23)
- O2 + Provitamin D3 + reduced [NADPH--hemoprotein reductase] <=> H2O + H+ + 3beta-hydroxycholest-5-en-7-one + oxidized [NADPH--hemoprotein reductase] (rxn53457)
Consumed in:
- O2 + 2 H+ + 2 Reduced adrenodoxin + 3beta-hydroxycholest-5-en-7-one <=> H2O + 2 Oxidized adrenodoxin + (25R)-3beta,26-dihydroxycholest-5-en-7-one (rxn52450)
- NADPH + H+ + 3beta-hydroxycholest-5-en-7-one <=> NADP + 7beta-hydroxycholesterol (rxn56569)
- NADPH + H+ + 3beta-hydroxycholest-5-en-7-one <=> NADP + 7alpha-Hydroxycholesterol (rxn56587)